Organism: Homo sapiens

Regulation collected from pathway and interaction resources:
- AR (Androgen receptor) regulates transcription of [this gene product] [HTRIdb; PMID 20610535]
- TRIM28 (Transcription intermediary factor 1-beta) regulates transcription of [this gene product] [PAZAR; PMID 17542650]
- Binding partners, no direction known: CKMT2 [HPRD, SPIKE; PMID 16169070]; FEZ1 [HPRD, SPIKE; PMID 16169070]; HSPB3 [HPRD, SPIKE; PMID 16169070]; SETDB1 [HPRD, SPIKE; PMID 16169070]

Intercellular roles and location: ecm, extracellular, intracellular, secreted

Target: OLFML3
Identifier: Q9NRN5
Protein name: Olfactomedin-like protein 3